Regulon: TPP regulon
Species: Vibrio angustum S14
Database: RegPrecise 3
Biological process: Thiamine biosynthesis
Effector: Thiamine pyrophosphate
Regulator family: RF00059
Regulog: TPP - Vibrionales
Regulator type: RNA regulatory element
Size: 10 genes in 3 operons
Method: comparative genomics reconstruction; positions are relative to the first gene's start codon

Regulated operons:
Operon thiD
  Element: TGAGAGTTAGTCGGG... at -201 (score 67.3)
  thiD (VAS14_01541): Phosphomethylpyrimidine kinase (EC 2.7.4.7)
Operon thiC-thiE-thiF-thiS-thiG-thiH
  Element: GCTACTTGTCGGAGT... at -215 (score 79.5)
  thiC (VAS14_22704): Thiamin biosynthesis protein ThiC
  thiE (VAS14_22709): Thiamin-phosphate pyrophosphorylase (EC 2.5.1.3)
  thiF (VAS14_22714): Sulfur carrier protein adenylyltransferase ThiF
  thiS (VAS14_22719): Sulfur carrier protein ThiS
  thiG (VAS14_22724): Thiazole biosynthesis protein ThiG
  thiH (VAS14_22729): Thiazole biosynthesis protein ThiH
Operon thiB-thiP-thiQ
  Element: TGTTCTCATTGGGGA... at -217 (score 71.3)
  thiB (VAS14_08195): Thiamin ABC transporter, substrate-binding component
  thiP (VAS14_08200): Thiamin ABC transporter, transmembrane component
  thiQ (VAS14_08205): Thiamin ABC transporter, ATPase component
